Caption: Artemisinin resistant and sensitive parasites have unique metabolite transport capabilities. a Transport differences: Resistant parasites exhibit greater metabolic flexibility, allowing either import or biosynthesis of putrescine, p-aminobenzoate, adenosyl-methionine into the parasite’s cytoplasm (grey). Sensitive parasites rely on import only Import or synthesis of ATP, ADP, and phosphate into the apicoplast (green organelle) is essential for sensitive parasites. Resistant parasites require transport of oxygen, fumarate, oxaloacetate, NADP, NADPH, tetrahydrofolate (thf), NH4, and glycine into the mitochondria, in yellow. b p-aminobenzoate in glycolysis: Resistant parasites generate p-aminobenzoate via alternative components of the glycolysis pathway. Arrows colored for flux via FVA and stars for essentiality. FVA, flux variability analysis
Paper: Novel Plasmodium falciparum metabolic network reconstruction identifies shifts associated with clinical antimalarial resistance. Maureen A. Carey, et al. BMC Genomics. 2017;18:543. PMC5518114, F4
Pathway figure: Artemisinin resistant and sensitive parasites have unique metabolite transport capabilities
